Organism: Yersinia pestis

Sub-pathway: precorrin-2 from uroporphyrinogen III
Step 1 of 1: Siroheme synthase, gene cysG (YPO0158), UniProt Q74Y23, EC 2.1.1.107, 1.3.1.76, 4.99.1.4
  uroporphyrinogen III + 2 S-adenosyl-L-methionine = precorrin-2 + 2 S-adenosyl-L-homocysteine + H(+) [RHEA:32459]
  precorrin-2 + NAD(+) = sirohydrochlorin + NADH + 2 H(+) [RHEA:15613]
  siroheme + 2 H(+) = sirohydrochlorin + Fe(2+) [RHEA:24360]
  Function: Multifunctional enzyme that catalyzes the SAM-dependent methylations of uroporphyrinogen III at position C-2 and C-7 to form precorrin-2 via precorrin-1. Then it catalyzes the NAD-dependent ring dehydrogenation of precorrin-2 to yield sirohydrochlorin. Finally, it catalyzes the ferrochelation of sirohydrochlorin to yield siroheme.
  Evidence for the pathway: by sequence model

Sub-pathway: sirohydrochlorin from precorrin-2
Step 1 of 1: Siroheme synthase, gene cysG (YPO0158), UniProt Q74Y23, EC 2.1.1.107, 1.3.1.76, 4.99.1.4
  uroporphyrinogen III + 2 S-adenosyl-L-methionine = precorrin-2 + 2 S-adenosyl-L-homocysteine + H(+) [RHEA:32459]
  precorrin-2 + NAD(+) = sirohydrochlorin + NADH + 2 H(+) [RHEA:15613]
  siroheme + 2 H(+) = sirohydrochlorin + Fe(2+) [RHEA:24360]
  Function: Multifunctional enzyme that catalyzes the SAM-dependent methylations of uroporphyrinogen III at position C-2 and C-7 to form precorrin-2 via precorrin-1. Then it catalyzes the NAD-dependent ring dehydrogenation of precorrin-2 to yield sirohydrochlorin. Finally, it catalyzes the ferrochelation of sirohydrochlorin to yield siroheme.
  Evidence for the pathway: by sequence model

Pathway: adenosylcobalamin biosynthesis (cofactor biosynthesis) in Yersinia pestis.
